Candidate Homo sapiens genes, from OCR of the figure and alias matching: ORAI1, ATR, ATM

Paper: PMC8783100
Pathway figure: Secretory pathway Ca2+-ATPase SPCA2 regulates mitochondrial respiration and DNA damage response through store-independent calcium entry
